Organism: Yersinia enterocolitica serotype O:8 / biotype 1B (strain NCTC 13174 / 8081)

Sub-pathway: succinate from succinyl-CoA (ligase route)
Step 1 of 1: Succinate--CoA ligase [ADP-forming] subunit beta, gene sucC (YE2942), UniProt A1JRB6, EC 6.2.1.5
  succinyl-CoA + ADP + phosphate => succinate + ATP + CoA [RHEA:17661]
  succinyl-CoA + GDP + phosphate => GTP + succinate + CoA [RHEA:22120]
  Cofactors: Mg(2+)
  Evidence for the pathway: by sequence model

Pathway: tricarboxylic acid cycle (carbohydrate metabolism) in Yersinia enterocolitica serotype O:8 / biotype 1B (strain NCTC 13174 / 8081).
